Relations of Homo sapiens SLC22A7 in Comparative Toxicogenomics Database, through Pathway Commons
Pathway Commons computed the links between genes from records about chemicals. Many just mean that two genes share a chemical or a treatment in the cited papers.

SLC22A7 catalyses a step that follows the step catalysed by ABCC4 [PMID 15901346, 18364470]; AKR1C3 [PMID 15901346, 20036328]; CGB3 [PMID 15901346, 18555068]; CGB5 [PMID 15901346, 18555068]; CGB8 [PMID 15901346, 18555068]; IL10 [PMID 12548226, 15901346]; IL1A [PMID 15901346, 21513769]; IL1B [PMID 12548226, 15901346]; PTGS2 [PMID 15901346, 18776171, 20844277]; SIRT1 [PMID 15901346, 20844277]; TNF [PMID 1993070, 15901346, 19092986].
SLC22A7 catalyses a step that precedes the step catalysed by AOX1 [PMID 12065749, 15901346, 20444863]; FMO3 [PMID 15286053, 16006492]; FPGS [PMID 12065749, 15901346, 20072153, 25013492]; MTHFR [PMID 12065749, 15753437, 15901346, 19391036]; MTR [PMID 12065749, 15753437, 15901346]; TCN2 [PMID 12065749, 15753437, 15901346]; UGT1A10 [PMID 12388633, 15117964]; UGT1A3 [PMID 12388633, 15117964]; UGT1A7 [PMID 12388633, 15117964]; UGT1A8 [PMID 12388633, 15117964].
SLC22A7 changes the state of ACHE [PMID 15669026, 16006492]; ALB [PMID 12065749, 15901346, 27605418]; AR [PMID 12065749, 15901346, 25752796]; AVP [PMID 3176582, 12065749, 15901346]; BCHE [PMID 15669026, 16006492]; BID [PMID 16006492, 17273750, 20127008]; CASP3 [PMID 12065749, 15901346, 16006492, 17273750, 18483502, 19723537 and 2 more]; CASP7 [PMID 12065749, 15901346, 18483502, 24967384]; CASP9 [PMID 16006492, 19723537]; CCL2 [PMID 12065749, 12388633, 15901346, 27605418, 36416909]; CHEK1 [PMID 12065749, 15901346, 22484375]; CREB1 [PMID 12065749, 15901346, 25575725]; CXCL8 [PMID 12065299, 12065749, 12388633, 15901346, 16006492, 19100307 and 2 more]; DHFR [PMID 12065749, 15901346, 34953855]; E2F1 [PMID 12065749, 15901346, 22484375]; HRH2 [PMID 32359, 81467, 434259, 1527233, 1912125, 2404434 and 41 more]; IFNG [PMID 12065749, 15901346, 16321374]; IL12A [PMID 11752121, 16006492]; IL12B [PMID 11752121, 12388633, 16006492, 36416909]; IL13 [PMID 12065749, 15901346, 27605418]; IL1B [PMID 12065749, 15901346, 24444433, 27605418]; IL2 [PMID 12065749, 15901346, 16321374]; IL4 [PMID 11238116, 12388633]; IL6 [PMID 12065749, 15901346, 16321374, 19727391, 24444433, 27605418]; KAT2B [PMID 12065749, 15901346, 22484375].
SLC22A7 changes the state of MMP2 [PMID 11855680, 17267227]; NFKB1 [PMID 12065299, 16006492]; PARP1 [PMID 12065749, 15901346, 16006492, 17286800, 19723537, 24967384 and 1 more]; PGR [PMID 12065749, 15901346, 25752796]; PRL [PMID 7878608, 16006492]; PRNP [PMID 10903871, 11855680]; PTK2 [PMID 16006492, 17273750, 20127008]; RB1 [PMID 12065749, 15901346, 22484375]; RELA [PMID 12065299, 16006492]; SOD2 [PMID 12065749, 15901346, 25575725]; TNF [PMID 12065749, 12388633, 15901346, 16321374, 19727391, 36416909]; TNFRSF11B [PMID 12065749, 15593184, 15901346].
SLC22A7 has its expression controlled by AHR [PMID 27450509]; PPARD [PMID 16197558].
SLC22A7 is affected by 1-naphthyl isothiocyanate [PMID 27344345]; 17alpha-ethynylestradiol [PMID 27344345]; 17beta-estradiol [PMID 20106945]; 2,3,7,8-tetrachlorodibenzodioxine [PMID 16054898, 16837569, 20106945, 21215274, 26159488, 27450509 and 1 more]; 4-aminobenzoic acid [PMID 22981274]; GW 501516 [PMID 16197558]; Heliotrine [PMID 26100227]; N-Nitrosopyrrolidine [PMID 32234424]; Niacin [PMID 22981274]; Nicotinic acid [PMID 22981274]; O-methyleugenol [PMID 32234424]; Rosiglitazone [PMID 25572481]; Senkirkine [PMID 26100227]; acetylsalicylic acid [PMID 12388633]; aflatoxin B1 [PMID 20106945, 22100608, 27153756, 33354967]; benzo[a]pyrene [PMID 20106945, 21871943, 22228805, 27901495, 32234424]; benzoic acid [PMID 22981274]; bisphenol A [PMID 30903817]; bosentan [PMID 29761207]; bumetanide [PMID 15901346]; cadmium atom [PMID 35301059]; chenodeoxycholic acid [PMID 27174168]; chloramphenicol [PMID 15901346]; chlorpromazine [PMID 27344345]; cyclosporin A [PMID 20106945, 27989131].
SLC22A7 is affected by diclofenac [PMID 12388633, 15901346]; endosulfan [PMID 26159488]; erythromycin A [PMID 15901346]; furosemide [PMID 15901346]; gamma-aminobutyric acid [PMID 22981274]; ibuprofen [PMID 12388633, 15901346]; indometacin [PMID 12388633, 15901346]; keto-phenylpyruvic acid [PMID 22981274]; ketoprofen [PMID 12388633]; mefenamic acid [PMID 12388633]; methotrexate [PMID 24449571]; methyltestosterone [PMID 27344345]; minocycline [PMID 11855680]; naproxen [PMID 12388633]; oltipraz [PMID 16837569]; orotic acid [PMID 22981274]; oxytetracycline [PMID 11855680]; paracetamol [PMID 12388633, 15901346, 21420995, 29067470]; phenacetin [PMID 12388633]; phenobarbital [PMID 16837569, 17381134, 19482888, 19850644]; piroxicam [PMID 12388633]; pyrrolizidine alkaloid [PMID 26100227]; rifampicin [PMID 16837569, 27199754]; salicylic acid [PMID 12388633, 22981274]; senecionine [PMID 26100227, 31606820].
SLC22A7 is affected by sodium arsenite [PMID 29301061]; succinate [PMID 15901346]; sulindac [PMID 12388633]; tamoxifen [PMID 29285606]; tebuconazole [PMID 30458266]; tetracycline [PMID 11855680]; trans-cinnamic acid [PMID 22981274]; urethane [PMID 28818685]; valproic acid [PMID 17381134, 25979313, 29154799]; zidovudine [PMID 24292225].